Quinacrine
Luidia clathrata, Comparative Toxicogenomics Database, MeSH D011796

Effects on cell and tissue processes:
- 1-methyladenine inhibits the reaction [Quinacrine inhibits the reaction [1-methyladenine results in increased oocyte maturation]], in Oocytes (PMID 6094288)
- Quinacrine inhibits the reaction [1-methyladenine results in increased oocyte maturation], in Oocytes (PMID 6094288)
